Ortholog: dynein cytoplasmic 1 intermediate chain
KEGG ortholog K10415
Symbol: DYNC1I, DNCI

[Pathways]
- Phagosome (map04145)
- Motor proteins (map04814)
- Vasopressin-regulated water reabsorption (map04962)
- Salmonella infection (map05132)

[Diseases]
- Neurodevelopmental disorder with microcephaly and structural brain anomalies (H02857)

[Functional classification]
- KEGG Orthology (KO) > Brite Hierarchies > Protein families: genetic information processing > Chromosome and associated proteins
- KEGG Orthology (KO) > Brite Hierarchies > Protein families: signaling and cellular processes > Cytoskeleton proteins
- Chromosome and associated proteins > Eukaryotic type > Centromeric chromatin formation proteins > SAC (spindle assembly checkpoint) factors > Motor proteins > Dynein complex
- Cytoskeleton proteins > Eukaryotic cytoskeleton proteins > Microtubules > Tubulin-binding proteins > Dyneins

[Genes in model organisms]
- Homo sapiens (human): DYNC1I1, DYNC1I2
- Mus musculus (house mouse): Dync1i1, Dync1i2
- Drosophila melanogaster (fruit fly): sw, Sdic3, Sdic2, Sdic4, SdicA, SdicB, SdicC, Sdic1
- Caenorhabditis elegans (nematode): dyci-1
- Saccharomyces cerevisiae (budding yeast): PAC11
- Rattus norvegicus (rat): Dync1i2, Dync1i1
- Danio rerio (zebrafish): dync1i1a, dync1i1b, dync1i2b, dync1i2a, 798868
- Schizosaccharomyces pombe (fission yeast): dic1

[References]
- Niccoli T et al. The p150-Glued Ssm4p regulates microtubular dynamics and nuclear movement in fission yeast. J Cell Sci 117:5543-56 (2004) doi:10.1242/jcs.01475
- Perlson E et al. Dynein interacts with the neural cell adhesion molecule (NCAM180) to tether dynamic microtubules and maintain synaptic density in cortical neurons. J Biol Chem 288:27812-24 (2013) doi:10.1074/jbc.M113.465088
